Pathway figure: Nrf2–Keap1 signaling pathway in oxidative and electrophilic stress
Paper: Nrf2 as a Molecular Guardian of Redox Balance and Barrier Integrity in IBD. Bojan Stojanovic, et al. Antioxidants (Basel). 2025 Dec;14(12). PMC12729372, F3
Automatic matches of the figure's words to Homo sapiens gene names (unchecked): KEAP1, NQO1, TNF

Caption: The Nrf2–Keap1 signaling pathway in oxidative and electrophilic stress. Under normal conditions, nuclear factor erythroid 2–related factor 2 (Nrf2) remains bound to Kelch-like ECH-associated protein 1 (Keap1) in the cytoplasm, where Keap1 targets Nrf2 for ubiquitination and proteasomal degradation. Upon exposure to oxidative or electrophilic stress, structural modification of Keap1 cysteine residues causes Nrf2 release and nuclear translocation. In the nucleus, Nrf2 forms heterodimers with small Maf proteins and binds to antioxidant response elements (AREs), initiating transcription of cytoprotective and antioxidant genes, including heme oxygenase-1 (HO-1), NAD(P)H:quinone oxidoreductase 1 (NQO1), superoxide dismutase (SOD), glutamate–cysteine ligase (GCL), and glutathione peroxidase. Activation of Nrf2 also suppresses pro-inflammatory mediators (TNF-α, IL-1β, IL-6, iNOS), inhibits NF-κB and MAPK signaling, preserves epithelial barrier integrity, and promotes mucosal healing
